Reaction: diphosphate + AMP + perillyl-coenzyme A + H2O = perillate + ATP + CoA
Not balanced or not checked.

The same reaction in each source database:
- KEGG: Perillic acid + CoA + ATP <=> Perillyl-CoA + H2O + AMP + Diphosphate
- ModelSEED: ATP + CoA + Perillic acid = H2O + PPi + AMP + Perillyl-CoA

Names: perillic acid:CoA ligase (AMP-forming)
EC numbers: 6.2.1.-
Source identifiers: KEGG R06368, ModelSEED rxn39691
MetaNetX MNXR149549
